Schematic representation of the proposed signaling pathway by which MP attenuates FBS-induced inflammation of arteriolar SMC
7-O-Methylpunctatin, a Novel Homoisoflavonoid, Inhibits Phenotypic Switch of Human Arteriolar Smooth Muscle Cells. Manal Fardoun, et al. Biomolecules. 2019 Nov;9(11):716. PMC6920859, F12

Schematic representation of the proposed signaling pathway by which MP attenuates FBS-induced inflammation of arteriolar SMC. The diagram displays key events of VSMC inflammation, and the molecular effectors by which MP attenuates these events. Red arrows are established by our study, blue arrows are established as referenced below: FAK → ERK1/2 [,]; SM22α → ERK1/2 []; ERk1/2 → osteopontin []; ERK1/2 → p21/p27 []; ERK1/2 → caspase-3, BAX/Bcl2 [,]; Osteopontin → proliferation []; Osteopontin → α SM and calponin []; p21, p27 → Cyclin D1/CDK4 [,]; NF-κB → MMP-2, MMP-9 [,,]; NF-κB → proliferation, migration []; NF-κB → cyclin D1 [,].
